MLYCD (Homo sapiens): relations recorded in Recon X
The pairs below are inferred automatically from reactions and complexes. Any citations are for those, not for the pair itself.

MLYCD catalyses a step that follows the step catalysed by ACACA [PMID 10455107, 20952656]; ACACB [PMID 10455107, 10677481, 12123667, 12955715, 20952656]; CPT1A [PMID 12651823, 18192268]; CPT1B [PMID 12651823, 18192268]; CPT1C [PMID 12651823, 18192268]; CPT2 [PMID 12651823, 18192268]; FASN [PMID 11756679, 15507492]; MCAT [PMID 12123667, 12882974, 12955715]; MCEE [PMID 11481338, 12123667, 12955715]; PCCA [PMID 3460076, 8188292, 12123667, 12955715]; PCCB [PMID 3460076, 8188292, 12123667, 12955715]; SPR [PMID 1735445, 1988962, 2355017, 6361812, 7892212, 12123667 and 1 more].
MLYCD catalyses a step that precedes the step catalysed by AANAT [PMID 8661026, 10455107, 10722724, 13084583]; ACAA1 [PMID 3597357, 4062874, 7649996, 7775433, 7923814, 9568246 and 11 more]; ACAA2 [PMID 3597357, 4062874, 7649996, 7775433, 7923814, 9469587 and 11 more]; ACAD10 [PMID 2565344, 3035565, 7698750, 8276399, 12123667, 12359132 and 3 more]; ACAD11 [PMID 2565344, 3035565, 7698750, 8276399, 12123667, 12359132 and 3 more]; ACAD8 [PMID 2565344, 3035565, 7698750, 8276399, 12123667, 12359132 and 3 more]; ACAD9 [PMID 2565344, 3035565, 7698750, 8276399, 12123667, 12359132 and 3 more]; ACADM [PMID 2565344, 3035565, 7698750, 8276399, 12123667, 12359132 and 3 more]; ACADS [PMID 2565344, 3035565, 7698750, 8276399, 12123667, 12359132 and 3 more]; ACADSB [PMID 2565344, 3035565, 7698750, 8276399, 12123667, 12359132 and 3 more]; ACAT1 [PMID 676035, 10455107, 12123667, 12955715, 17371050]; ACAT2 [PMID 10455107, 11108725, 12123667, 12955715, 15733928]; ACOT12 [PMID 6109001, 10455107, 16951743, 16951744]; ACOT2 [PMID 11013297, 12123667, 12955715]; ACOT4 [PMID 11013297, 12123667, 12955715]; ACOT6 [PMID 11013297, 12123667, 12955715]; ACOT7 [PMID 11013297, 12123667, 12955715]; ACOT8 [PMID 1121274, 3746130, 6378901, 10092594, 10455107, 11013297 and 4 more]; ADH1A [PMID 12123667, 12955715]; ADH1B [PMID 12123667, 12955715]; ADH1C [PMID 12123667, 12955715]; ADH4 [PMID 12123667, 12955715]; ADH5 [PMID 12123667, 12955715]; ADH6 [PMID 12123667, 12955715]; ADH7 [PMID 12123667, 12955715].
MLYCD catalyses a step that precedes the step catalysed by BAAT [PMID 11013297, 12123667, 12955715]; CHAT [PMID 10455107, 10861222]; CPT1A [PMID 12123667, 12955715, 20056909]; CPT1B [PMID 12123667, 12955715, 20056909]; CPT1C [PMID 12123667, 12955715, 20056909]; CPT2 [PMID 12123667, 12955715, 20056909]; CRAT [PMID 2351134, 3759988, 7654220, 7829107, 10455107, 11257506 and 4 more]; CS [PMID 9933076, 12123667, 12955715, 16006620]; ENPP1 [PMID 1121274, 1679347, 3194209, 6378901, 8241273, 12123667 and 1 more]; FASN [PMID 2669958, 11756679, 15507492]; GCAT [PMID 10455107, 10712613, 12123667, 12955715]; GNPNAT1 [PMID 10455107]; GPD2 [PMID 1924964, 2009071, 2884217, 7341659, 10843999, 12123667 and 1 more]; HADHB [PMID 3597357, 4062874, 7649996, 7775433, 7923814, 9469587 and 11 more]; HMGCS1 [PMID 1358203, 7913309, 10455107]; HMGCS2 [PMID 1358203, 7893153, 10455107, 12123667, 12955715]; MYO5B [PMID 3597357, 4062874, 10502673, 12123667, 12955715]; NAGS [PMID 7126172, 8898873, 10455107, 12123667, 12459178, 12594532 and 1 more]; PANK1 [PMID 1121274, 1679347, 3194209, 6378901, 8241273, 12123667 and 1 more]; PANK2 [PMID 1121274, 1679347, 3194209, 6378901, 8241273, 12123667 and 1 more]; PANK3 [PMID 1121274, 1679347, 3194209, 6378901, 8241273, 12123667 and 1 more]; PANK4 [PMID 1121274, 1679347, 3194209, 6378901, 8241273, 12123667 and 1 more]; SAT1 [PMID 7873553, 10455107, 12803540]; SAT2 [PMID 10455107, 12803540]; SCP2 [PMID 10706581, 12123667, 12955715].
MLYCD catalyses a step that precedes the step catalysed by SDS [PMID 34392, 6151837, 7696329, 11322891, 12123667, 12545200 and 2 more]; SLC33A1 [PMID 10455107, 12739170].
MLYCD controls consumption of (S)-methylmalonyl-CoA(5-) [PMID 12123667, 12955715]; malonyl-CoA(5-) [PMID 10455107, 12123667, 12955715].
MLYCD controls production of acetyl-CoA(4-) [PMID 10455107, 12123667, 12955715]; propionyl-CoA(4-) [PMID 12123667, 12955715].